SynGO synapse annotation of Enah
GO-CAM causal activity model. Organism: Rattus norvegicus.
Rationale: "When hippocampal cultures at DIV 6 were stained for both Mena (gene ENAH) and the presynaptic inhibitory synaptic vesicle protein VIAAT, Mena containing 'hot spots' were clearly observed along dendrites and in neuronal somata (Figs. 6A, A1). Furthermore, although there was a considerable amount of diffusely localized protein, approximately 68% (data not shown) of these Mena puncta colocalized with VIAAT (Figs. 6A, A1). ... Costaining with fluorescently labeled phalloidin showed that Mena puncta were aligned with F-actin in dendrites (Fig. 6A2)." Figure 7: hippocampal neurons treated with cytoskeleton disrupting agent cytochalasin-D showed a strong reduction of gephyrin-VIAAT clusters. Authors conclude: "Our data indicate that Mena (ENAH), an actin uncapping protein that has previously been reported to interact with gephyrin (PMID:12967995), acts as an adaptor that allows for stable gephyrin-actin interactions.". Experimental description: M&M: "Hippocampal neurons were isolated from rat hippocampi of embryonic day 18 rat embryos and maintained as described previously (Fuhrmann et al., 2002)." antibody: human ena/VASP (M4, rabbit, T. Renne, University of Wuerzburg, Germany: see Halbrugge et al., 1990) selected rat protein accession was based on BLAST of mouse swissprot entry Q03173-1 (Neural variant Mena+++, 140 kDa isoform)

Annotated activities:
1. activity of Enah [cell-based assay, confocal microscopy, immunodetection assay: PMID 16376568]
   part of: postsynaptic cytoskeleton organization (occurs in GABA-ergic synapse (part of hippocampal formation)) [PMID 16376568]

Gene products: Enah